Relations of Homo sapiens SPIB in Comparative Toxicogenomics Database, through Pathway Commons

SPIB is affected by 2-palmitoylglycerol [PMID 37199045]; Arsenic Trioxide [PMID 20458559]; Phosphorus [PMID 17715259]; aflatoxin B1 [PMID 30157460]; aristolochic acid A [PMID 33212167]; benzo[a]pyrene [PMID 22316170, 27901495]; copper(II) sulfate [PMID 19549813]; curcumin [PMID 17198877]; irinotecan [PMID 15956246]; nickel atom [PMID 25583101]; silicon dioxide [PMID 25895662]; valproic acid [PMID 29154799].